Kinetic measurements of one enzymatic reaction
Caenorhabditis elegans: L-xylulose reductase (EC 1.1.1.10), dhs-21 (Q21929). Source: DHS-21, a dicarbonyl/L-xylulose reductase (DCXR) ortholog, regulates longevity and reproduction in Caenorhabditis elegans (PMID 21477590).
  reverse direction; recombinant; pH 7; kcat/Km(D-Threose) 3420 M^-1 s^-1, concentration(D-Threose) 2e-05 to 0.008 M, Km(D-Threose) 0.00068 M, kcat 2.32 s^-1, concentration(NADPH) 0.0001 M
Cavia porcellus: L-xylulose reductase (EC 1.1.1.10), DCXR (Q920N9). Source: Molecular characterization of mammalian dicarbonyl/L-xylulose reductase and its localization in kidney (PMID 11882650).
  reverse direction; tissue kidney; recombinant; pH 7, 25 °C; kcat 32 s^-1, Km(D-Threose) 0.002 M, kcat/Km(D-Threose) 1.6e+04 M^-1 s^-1
  forward direction; tissue liver; recombinant; pH 7, 25 °C; concentration(NADP+) 0.00025 M, kcat/Km(Threitol) 1100 M^-1 s^-1, Km(Threitol) 0.014 M, kcat 15 s^-1
Homo sapiens: L-xylulose reductase (EC 1.1.1.10), DCXR (Q7Z4W1). Source: Molecular characterization of mammalian dicarbonyl/L-xylulose reductase and its localization in kidney (PMID 11882650).
  reverse direction; tissue kidney; recombinant; pH 7, 25 °C; Km(D-Threose) 0.0019 M, kcat 0.82 s^-1, kcat/Km(D-Threose) 430 M^-1 s^-1
  forward direction; tissue kidney; recombinant; pH 7, 25 °C; concentration(NADP+) 0.00025 M, kcat/Km(Threitol) 26 M^-1 s^-1, Km(Threitol) 0.018 M, kcat 0.48 s^-1
Mesocricetus auratus: L-xylulose reductase (EC 1.1.1.10), DCXR (Q91XV4). Source: Molecular characterization of mammalian dicarbonyl/L-xylulose reductase and its localization in kidney (PMID 11882650).
  reverse direction; tissue kidney; recombinant; pH 7, 25 °C; kcat/Km(D-Threose) 1.1e+04 M^-1 s^-1, kcat 31 s^-1, Km(D-Threose) 0.0027 M
  forward direction; tissue liver; recombinant; pH 7, 25 °C; kcat/Km(Threitol) 470 M^-1 s^-1, kcat 16 s^-1, Km(Threitol) 0.034 M, concentration(NADP+) 0.00025 M
Mus musculus: L-xylulose reductase (EC 1.1.1.10), Dcxr (Q91X52). Source: Molecular characterization of mammalian dicarbonyl/L-xylulose reductase and its localization in kidney (PMID 11882650).
  reverse direction; tissue kidney; recombinant; pH 7, 25 °C; kcat 23 s^-1, Km(D-Threose) 0.0024 M, kcat/Km(D-Threose) 9600 M^-1 s^-1
  forward direction; tissue kidney; recombinant; pH 7, 25 °C; kcat 16 s^-1, concentration(NADP+) 0.00025 M, kcat/Km(Threitol) 430 M^-1 s^-1, Km(Threitol) 0.037 M
Rattus norvegicus: L-xylulose reductase (EC 1.1.1.10), Dcxr (Q920P0). Source: Molecular characterization of mammalian dicarbonyl/L-xylulose reductase and its localization in kidney (PMID 11882650).
  reverse direction; tissue kidney; recombinant; pH 7, 25 °C; Km(D-Threose) 0.004 M, kcat 28 s^-1, kcat/Km(D-Threose) 7000 M^-1 s^-1
  forward direction; tissue kidney; recombinant; pH 7, 25 °C; concentration(NADP+) 0.00025 M, kcat 12 s^-1, kcat/Km(Threitol) 750 M^-1 s^-1, Km(Threitol) 0.016 M

Reaction: NADP+ + Threitol <-> H+ + NADPH + D-Threose (SABIO-RK)